superpathway of glycolysis, pyruvate dehydrogenase, TCA, and glyoxylate bypass (MetaCyc pathway; reactions matched in BKMS-react)

1. pyruvate + CoA + NAD+ = acetyl-CoA + CO2 + NADH
   enzyme: pyruvate dehydrogenase system (EC 1.2.1.104); pyruvate dehydrogenase (acetyl-transferring) (EC 1.2.4.1) [Homo sapiens PDHA2, PDHA1, PDHB; Mus musculus Pdha2, Pdha1, Pdhb; Saccharomyces cerevisiae S288C PDA1, PDB1; Escherichia coli K-12 aceE; Arabidopsis thaliana E1 ALPHA, IAR4, PDH-E1 ALPHA, PDH2, PDH-E1 BETA, E1-BETA-2; Bacillus subtilis subsp. subtilis str. 168 pdhA, pdhB]; oxoglutarate dehydrogenase (succinyl-transferring) (EC 1.2.4.2) [Homo sapiens OGDH, OGDHL; Mus musculus Ogdh; Saccharomyces cerevisiae S288C KGD1; Escherichia coli K-12 sucA; Bacillus subtilis subsp. subtilis str. 168 odhA]; 3-methyl-2-oxobutanoate dehydrogenase (2-methylpropanoyl-transferring) (EC 1.2.4.4) [Homo sapiens BCKDHA, BCKDHB; Mus musculus Bckdha, Bckdhb; Arabidopsis thaliana At1g21400, At5g09300, BCDH BETA1, DIN4; Bacillus subtilis subsp. subtilis str. 168 bfmBAA, bfmBAB]
   note: multienzyme system   multi-step reaction (see R01699+R02569+R07618); natural substrates, multi-step reaction
   ids: KEGG R00209; MetaCyc PYRUVDEH-RXN; SABIO-RK 523; BRENDA BR53165
Gene names in square brackets are Swiss-Prot proteins with that EC number.